Aclarubicin
Rattus norvegicus, Comparative Toxicogenomics Database, MeSH D015250

Effects on cell and tissue processes:
- Aclarubicin results in decreased calcium-mediated signaling, in Aorta (PMID 8932688)
- Aclarubicin inhibits the reaction [Caffeine results in increased vasoconstriction], in Aorta (PMID 8932688)
- Aclarubicin inhibits the reaction [Tetradecanoylphorbol Acetate results in increased vasoconstriction], in Aorta (PMID 8932688)
